Glycan: (Gal)3 (Glc)1 (GlcNAc)2 (LFuc)2 (Cer)1
KEGG glycan G00081

Properties
- Mass: 1347.2 (Cer)
- Composition: (Gal)3 (Glc)1 (GlcNAc)2 (LFuc)2 (Cer)1

Reactions
- GDP-L-fucose + VI2Fuc-nLc6 <=> GDP + G00081 (R06076, EC 2.4.1.152, 2.4.1.65)
- GDP-L-fucose + G00081 <=> GDP + Trifucosyl Lewis y (R06227, EC 2.4.1.152, 2.4.1.65)

Pathways
- Glycosphingolipid biosynthesis - lacto and neolacto series (map00601)

Classification
- Lipids > SP  Sphingolipids > SP05 Neutral glycosphingolipids > SP0505 Galbeta1-4GlcNAcbeta1-3Galbeta1-4Glc- (Neolacto series)
- Glycan epitopes [br08111.html]

Cross-references
- CCSD
- GlyTouCan: G07075ZE
- LIPIDMAPS: LMSP0505AZ00
- JCGGDB: JCGG-STR012189
- GlycoEpitope: EP0018
